2-((3-((4-((5-(2-((3-fluorophenyl)amino)-2-oxoethyl)-1H-pyrazol-3-yl)amino)quinazolin-7-yl)oxy)propyl)(ethyl)amino)ethyl dihydrogen phosphate
Homo sapiens, Comparative Toxicogenomics Database, MeSH C520647

2-((3-((4-((5-(2-((3-fluorophenyl)amino)-2-oxoethyl)-1H-pyrazol-3-yl)amino)quinazolin-7-yl)oxy)propyl)(ethyl)amino)ethyl dihydrogen phosphate results in decreased phosphorylation of protein:
- AURKB (PMID 29200404)

Interactions in context:
- 2-((3-((4-((5-(2-((3-fluorophenyl)amino)-2-oxoethyl)-1H-pyrazol-3-yl)amino)quinazolin-7-yl)oxy)propyl)(ethyl)amino)ethyl dihydrogen phosphate inhibits the reaction [STAT5B protein mutant form results in increased phosphorylation of AURKB protein] (PMID 29200404)
